MNXR165128: reaction in the MetaNetX namespace

Reaction: diphosphate (MNXM11) + AMP (MNXM728294) + 8-phenyloctanoyl-CoA (MNXM819540) = ATP (MNXM3) + CoA (MNXM727276) + 8-phenyloctanoate (MNXM818750)
Mass and charge balanced.
Compounds:
- diphosphate (MNXM11; chebi:33019), HO7P2, charge -3, SMILES [H]OP(=O)([O-])OP(=O)([O-])[O-]
- AMP (MNXM728294; chebi:456215), C10H12N5O7P, charge -2, SMILES NC1=NC=NC2=C1N=CN2[C@@H]1O[C@H](COP(=O)([O-])[O-])[C@@H](O)[C@H]1O
- 8-phenyloctanoyl-CoA (MNXM819540; metacycM:CPD-22508), C35H50N7O17P3S, charge -4, SMILES CC(C)(COP(=O)([O-])OP(=O)([O-])OC[C@H]1O[C@@H](N2C=NC3=C2N=CN=C3N)[C@H](O)[C@@H]1OP(=O)([O-])[O-])[C@@H](O)C(=O)NCCC(=O)NCCSC(=O)CCCCCCCC1=CC=CC=C1
- ATP (MNXM3; chebi:30616), C10H12N5O13P3, charge -4, SMILES NC1=NC=NC2=C1N=CN2[C@@H]1O[C@H](COP(=O)([O-])OP(=O)([O-])OP(=O)([O-])[O-])[C@@H](O)[C@H]1O
- CoA (MNXM727276; chebi:57287), C21H32N7O16P3S, charge -4, SMILES CC(C)(COP(=O)([O-])OP(=O)([O-])OC[C@H]1O[C@@H](N2C=NC3=C2N=CN=C3N)[C@H](O)[C@@H]1OP(=O)([O-])[O-])[C@@H](O)C(=O)NCCC(=O)NCCS
- 8-phenyloctanoate (MNXM818750; metacycM:CPD-20695), C14H19O2, charge -1, SMILES O=C([O-])CCCCCCCC1=CC=CC=C1
EC numbers: 6.2.1

The same reaction in each source database:
- MetaCyc RXN-20888: 8-phenyloctanoate + ATP + coenzyme A => 8-phenyloctanoyl-CoA + AMP + diphosphate
